BMP signaling pathway in eyelid development
Mus musculus pathway, WikiPathways WP3663
Classified as: signaling pathway pertinent to development

The signaling pathways involved in eyelid development are displayed with interactions that are known (solid arrows) and proposed (dotted arrows). The four main pathways shown are activated by Fgf10 and regulate key processes, but also interact with each other. The first pathway is a proposed promotion of sfrp1 which inhibits Wnt that regulates the Meibomian Gland. The Wnt pathway also activates pitx2 and begins the proposed pathway to eyelid closure. The second pathway begins with Fgfr2 activating Bmp4, a protein that may also be regulated by Shh, and continuing through a protein chain to regulate conjunctival cell fate. In this pathway Bmp also inhibits transdifferentiation of Meibomian Gland into a hair follicle, conjunctiva proliferation, and precocious differentiation. The last two pathways are linked to the regulation of eyelid closure through a cascade of protein activation and is further promoted by Bmp through stimulation of phosphorylated c-Jun. This pathway is based on figure 10B from Huang et al.

Interactions (the order is not curated; it follows the arrows of the diagram):
1. Fgf10 -> Activin beta-B (Inhbb)
2. Fgf10 -> Tgfa
3. Fgf10 -> Fgfr2
4. Fgf10 -> Shh
5. Activin beta-B (Inhbb) -> MEKK1 (Map3k1)
6. MEKK1 (Map3k1) -> JNK (Mapk9)
7. JNK (Mapk9) -> p-c-Jun
8. p-c-Jun -> Periderm Migration
9. Periderm Migration -> Eyelid Closure
10. Tgfa -> Egfr
11. Egfr -> ERK (Mapk3)
12. ERK (Mapk3) -> Periderm Migration
13. Fgfr2 -> Bmp4
14. Bmp4 -> Smad1:Smad5 complex
15. Smad1:Smad5 complex -> Smad4
16. Smad4 -> [Bmp Canonical Signaling]
17. [Bmp Canonical Signaling] -> p-c-Jun
18. [Bmp Canonical Signaling] -| Transdifferentiation of Meibomian Gland into Hair Follicle
19. [Bmp Canonical Signaling] -> Foxc1:Foxc2 complex
20. [Bmp Canonical Signaling] -| Conjunctiva Proliferation and Precocious Differentiation
21. [Bmp Canonical Signaling] -> Conjunctival Cell Fate
22. Foxc1:Foxc2 complex -> Notch (Notch1) (dashed line)
23. Notch (Notch1) -> Eyelid Closure (dashed line)
24. Shh -> Bmp4 (dashed line)
25. Shh -> Sfrp1 (dashed line)
26. Sfrp1 -| [Wnt Canonical Signaling]
27. [Wnt Canonical Signaling] -> Pitx2
28. [Wnt Canonical Signaling] -> Meibomian Gland (dashed line)
29. [Wnt Canonical Signaling] -> [Bmp Canonical Signaling] (dashed line)
30. Pitx2 -> Dkk2
31. Dkk2 -| [Wnt Canonical Signaling]
32. Dkk2 -> Foxc1:Foxc2 complex

Genes and proteins (20): Fgf10, Fgfr2, Inhbb, Tgfa, Shh, Bmp4, Sfrp1, Smad1, Smad5, Smad4, Pitx2, Dkk2, Foxc1, Foxc2, Notch1, Map3k1, Mapk9, Jun, Egfr, Mapk3

Linked pathways: Bmp Canonical Signaling; Wnt Canonical Signaling
Diagram labels: Translocation into Nucleus
Notes on components:
- Notch (Notch1): Notch Not Specified
- JNK (Mapk9): JNK Not Specified
- ERK (Mapk3): ERK Not Specified
- [Bmp Canonical Signaling]: Identifier Not Found
References:
- Huang J et al. (2009) FGF-regulated BMP signaling is required for eyelid closure and to specify conjunctival epithelial cell fate. Development. PMID 19369394